Pathway figure: Serotonin and BDNF initiate neurogenesis
Paper: Serotonergic Regulation in Alzheimer’s Disease. Lyudmila P. Dolgacheva, et al. Int J Mol Sci. 2025 Jun;26(11). PMC12154332, F2
Candidate Homo sapiens genes, from OCR of the figure and alias matching: BDNF, PDK1, PDK2, CDK5, CA1

Caption: Serotonin and BDNF initiate neurogenesis. Adult hippocampal neurogenesis (AHN) persists throughout life in mammals, including humans. AHN is the creation (from neural stem cells (NSCs)) of new neurons, which integrate into the existing neural circuit of the adult brain. Most NSCs are concentrated in the dentate gyrus of the hippocampus and the subventricular zone (SVZ). The dentate gyrus of the hippocampus is one of the brain regions affected first in patients with Alzheimer’s disease. Neurogenic processes, including cell proliferation, differentiation, migration and maturation, are led by neurotrophic factors. Expression of BDNF in serotoninergic neurons increases stress tolerance and stimulates hippocampal neurogenesis in adults. BDNF activates the TrKB receptor, which acts via protein kinase C to activate proteins involved in cell survival and cell migration. The hippocampus expresses various 5-HT receptor subtypes, most of which (i.e., 5-HT1A, 2A, 3, 4, and 6) are expressed in the DG subregion of the hippocampus. The 5-HT2A receptor is the main subtype of serotonin receptors mediating its excitatory action. 5-HT2A receptors are localized predominantly in the plasma membrane and also enter the cell under the action of beta-arrestin. This results in the activation of NF-kB and NFAT, and mitochondrial biogenesis. The 5-HT1A receptor activates the CREB and K+ channel. Selective stimulation of 5-HT1A receptors increases the number of proliferating cells. Activation of the 5-HT3 receptor leads to membrane depolarization, the opening of voltage-dependent Ca2+ channels, and activation of calcineurin phosphatase and the NFAT transcription factor. 5-HT4 initiates the expression of BDNF. The 5-HT6 receptor is involved in the initiation of neurite outgrowth (NeuOG) by the agonist independently activating the cyclin dependent kinase 5 (Cdk5)-Cdc42 signaling pathway. The 5-HT signaling pathway activates the CREB, which promotes the transcription of the BDNF gene. Abbreviations: AC—adenylate cyclase; αq—subunit of heterotrimer protein Gq; BDNF—brain-derived neurotrophic factor; CaM—calmodulin; cAMP—cyclic adenosine monophosphate; CaMK—calmodulin kinase; CN—calcineurin; Cdk5—cyclin-dependent kinase; CREB—cAMP-response element-binding protein; DAG—diacylglycerol; DPM—plasma membrane depolarization; ERK—extracellular signal regulated kinase; GIRK—G-protein-coupled inwardly rectifying potassium channels; GRB2—adaptor proteins containing SH2 and SH3 domains; Giα—heterotrimer protein Gi; 5-HT—5-hydroxytryptamine (serotonin); IP3—inositol trisphosphate; IP3R—receptor of inositol trisphosphate; L-type CC—L-type calcium channel; MEK1/2—dual-specificity kinase; MERK—protein kinase; NeuOGs—neurite outgrows; NFAT—nuclear factor of activated T cells; NF-kB—nuclear factor kappa-light-chain-enhancer of activated B cells; p35—universal caspase inhibitor; PDK1 or 2—phospholipid-dependent kinase 1 or 2; PIP2—phosphatidylinositol diphosphate; PI3K—phosphatidylinositol 3 kinase; PLCγ—phospholipase Cγ; PKA—protein kinase A; PKB—protein kinase B; PKC—protein kinase C; PM—phosphatase; Raf—serine/threonine kinase; Ras—small G-protein, GTP-ase; RSK—ribosomal S6 kinase; SHC—Src homology 2 domain containing transforming proteins; SOS—guanine nucleotide exchange factor; TrKB—tropomyosin receptor kinase B; VMAT2—vesicular monoamine transporter 2
